One subsystem of Salb-GEM, a genome-scale metabolic model of Streptomyces albus J1074: 6 reactions and 10 genes.
The model file names no subsystems; reactions are grouped by the subsystem or pathway that their identifiers have in BiGG, VMH, KEGG or MetaCyc, so a group may be only a fragment of its pathway.

1. glutamine synthetase, EC 6.3.1.2
   ATP + L-Glutamate + Ammonium → ADP + L-Glutamine + H+ + Phosphate  (cytoplasm)
   Genes: XNR_4631 or XNR_4658 or XNR_4684 or XNR_5219
   Note: Included by getModelFromHomology

2. glutaminase, EC 3.5.1.2
   L-Glutamine + H2O → L-Glutamate + Ammonium  (cytoplasm)
   Genes: XNR_3855
   Note: Included by getModelFromHomology

3. Glutamate Decarboxylase, EC 4.1.1.15
   L-Glutamate + H+ → 4-Aminobutanoate + CO2  (cytoplasm)
   Genes: XNR_0119 or XNR_4602
   Note: Included by getModelFromHomology

4. glutamate dehydrogenase (NAD, irreversible), EC 1.4.1.2
   L-Glutamate + H2O + NAD+ ⇌ 2-Oxoglutarate + H+ + NADH + Ammonium  (cytoplasm)
   Genes: XNR_1879
   Note: Included by getModelFromHomology

5. glutamate synthase (NADH2), EC 1.4.1.14
   2-Oxoglutarate + L-Glutamine + H+ + NADH → 2 L-Glutamate + NAD+  (cytoplasm)
   Genes: (XNR_4854 and XNR_4853) or (XNR_4854 and XNR_4853)
   Note: Included by getModelFromHomology

6. glutamate synthase (NADPH), EC 1.4.1.13
   2-Oxoglutarate + L-Glutamine + H+ + NADPH → 2 L-Glutamate + NADP+  (cytoplasm)
   Genes: (XNR_4854 and XNR_4853) or (XNR_4854 and XNR_4853)
   Note: Included by getModelFromHomology

Genes: XNR_4631, XNR_4658, XNR_4684, XNR_5219, XNR_0119, XNR_4602, XNR_1879, XNR_3855, XNR_4854, XNR_4853

Subsystem: Glutamate metabolism